HOXB2: pathway-derived functional interactions
Reactome functional interaction network. Organism: Homo sapiens.

- HOXB2 is acted on by [expression control] EGR2, NFYB.